RHEA:84439: D-cellotriose = beta-D-glucosyl-(1->4)-beta-D-glucosyl-(1->4)-D-mannopyranose

Left side:
- D-cellotriose [cellotriose]: CHEBI:3528; formula C18H32O16, charge 0; SMILES OC[C@H]1O[C@@H](O[C@H]2[C@H](O)[C@@H](O)[C@H](O[C@H]3[C@H](O)[C@@H](O)C(O)O[C@@H]3CO)O[C@@H]2CO)[C@H](O)[C@@H](O)[C@@H]1O
Right side:
- beta-D-glucosyl-(1->4)-beta-D-glucosyl-(1->4)-D-mannopyranose [β-D-glucosyl-(1→4)-β-D-glucosyl-(1→4)-D-mannopyranose]: CHEBI:233956; formula C18H32O16, charge 0; SMILES OC[C@H]1O[C@@H](O[C@H]2[C@H](O)[C@@H](O)[C@H](O[C@H]3[C@H](O)[C@H](O)C(O)O[C@@H]3CO)O[C@@H]2CO)[C@H](O)[C@@H](O)[C@@H]1O
Reaction SMILES (left to right): OC[C@H]1O[C@@H](O[C@H]2[C@H](O)[C@@H](O)[C@H](O[C@H]3[C@H](O)[C@@H](O)C(O)O[C@@H]3CO)O[C@@H]2CO)[C@H](O)[C@@H](O)[C@@H]1O>>OC[C@H]1O[C@@H](O[C@H]2[C@H](O)[C@@H](O)[C@H](O[C@H]3[C@H](O)[C@H](O)C(O)O[C@@H]3CO)O[C@@H]2CO)[C@H](O)[C@@H](O)[C@@H]1O
Status: approved, chemically balanced.

Enzymes curated in Swiss-Prot (4 proteins, 4 organisms):
- Bacteroides fragilis (strain ATCC 25285 / DSM 2151 / CCUG 4856 / JCM 11019 / LMG 10263 / NCTC 9343 / Onslow / VPI 2553 / EN-2): bfce, Cellobiose 2-epimerase (Q5LH66; experimental; PMID:19202279)
- Dictyoglomus turgidum (strain DSM 6724 / Z-1310): Dtur_0652, Cellobiose 2-epimerase (B8DZK4; experimental; PMID:22782272)
- Hominimerdicola alba (Ruminococcus albus): ce-ne1, Cellobiose 2-epimerase (P0DKY4; experimental; PMID:17612504)
- Rhodothermus marinus (Rhodothermus obamensis): ce, Cellobiose 2-epimerase (F8WRK9; experimental; PMID:22056431)

Literature: PMID:17612504
